Relations of Homo sapiens aceneuramate in HumanCyc, through Pathway Commons
These relations were computed from reaction records, so a cited paper may support only one of the underlying steps.

aceneuramate is used to produce ManNAc; pyruvate.